Mmp12: innate immunity interactions
Curated in InnateDB. Organism: Mus musculus.

Cleavage reaction involving Mmp12 and Cxcl1 (protein cleavage; Mmp12 as enzyme, Cxcl1 as enzyme target). protease assay, PMID 18660381
Cleavage reaction involving Mmp12 and Cxcl2 (protein cleavage; Mmp12 as enzyme, Cxcl2 as enzyme target). protease assay, PMID 18660381
Cleavage reaction involving Mmp12 and Cxcl3 (protein cleavage; Mmp12 as enzyme, Cxcl3 as enzyme target). protease assay, PMID 18660381
Cleavage reaction involving Mmp12 and Cxcl5 (protein cleavage; Mmp12 as enzyme, Cxcl5 as enzyme target). protease assay, PMID 18660381